Enzyme: sorbitol-6-phosphatase
EC 3.1.3.50
Class: Hydrolases > Acting on ester bonds > Phosphoric-monoester hydrolases
Systematic name: sorbitol-6-phosphate phosphohydrolase
Also called: sorbitol-6-phosphate phosphatase

## Reaction
sorbitol 6-phosphate + H2O = sorbitol + phosphate

## Reactions in KEGG
Sorbitol 6-phosphate + H2O <=> D-Sorbitol + Orthophosphate (R02866)

## Substrates
sorbitol 6-phosphate; H2O

## Products
sorbitol; phosphate

## Comment
Acts, very slowly, on hexose 6-phosphates.

## Orthologs
mannitol-1-/sugar-/sorbitol-6-phosphatase (hxpA, K19270): E. coli hxpA
mannitol-1-/sugar-/sorbitol-6-/2-deoxyglucose-6-phosphatase (hxpB, K24204): E. coli hxpB

## History
EC 3.1.3.50 created 1984

## References
Grant CR and ap Rees T. Sorbitol metabolism by apple seedlings. Phytochemistry 20:1505-1511 (1981)
